18-Carbamoyl-3,5,7,9,11,13,15,17-octaoxo-octadecanoyl-[acp] (cpd13430) in ModelSEED biochemistry

formula C19H20NO10RS, charge 0, mass 455.0; SMILES *SC(=O)CC(=O)CC(=O)CC(=O)CC(=O)CC(=O)CC(=O)CC(=O)CC(=O)CC(N)=O

Synonyms: Nonaketamide

KEGG C12441

Formed in:
- 8 Malonyl-CoA + Malonamoyl-CoA <=> 8 CoA + 8 CO2 + 18-Carbamoyl-3,5,7,9,11,13,15,17-octaoxo-octadecanoyl-[acp] (rxn07131, EC 2.3.1.-)
- 8 Malonyl-CoA + Malonamoyl-CoA + ACP <=> 9 CoA + 8 CO2 + 18-Carbamoyl-3,5,7,9,11,13,15,17-octaoxo-octadecanoyl-[acp] (rxn39741)
Consumed in:
- NADH + H+ + 18-Carbamoyl-3,5,7,9,11,13,15,17-octaoxo-octadecanoyl-[acp] <=> NAD + 18-Carbamoyl-9-hydroxy-3,5,7,11,13,15,17-octaoxo-octadecanoyl-[acp] (rxn07132, EC 1.1.1.-)
- NADPH + H+ + 18-Carbamoyl-3,5,7,9,11,13,15,17-octaoxo-octadecanoyl-[acp] <=> NADP + 18-Carbamoyl-9-hydroxy-3,5,7,11,13,15,17-octaoxo-octadecanoyl-[acp] (rxn39742)